MNXR196479: coagulation factor XIIa

Reaction: a [tissue factor]-[factor VII] complex + H2O = a [tissue factor]-[factor VIIa] complex
Not balanced or not checked.
Compounds:
- a [tissue factor]-[factor VII] complex (MNXM1566612; metacycM:TF-Factor-VII)
- H2O (WATER; mnx:WATER), H2O, charge 0, SMILES [H]O[H]
- a [tissue factor]-[factor VIIa] complex (MNXM1566613; metacycM:TF-Factor-VIIa)
EC numbers: 3.4.21.38 (coagulation factor XIIa)

The same reaction in each source database:
- MetaCyc 3.4.21.38-RXN: a [tissue factor]-[factor VII] complex + H2O => a [tissue factor]-[factor VIIa] complex
